Heme A biosynthesis in Agrobacterium fabrum (strain C58 / ATCC 33970) (Agrobacterium tumefaciens (strain C58))

Class: Porphyrin-containing compound metabolism

Sub-pathway: heme A from heme O
Step 1 of 1: Heme A synthase, gene ctaA (Atu1242), UniProt Q7CZN9, EC 1.17.99.9
  Fe(II)-heme o + 2 A + H2O => Fe(II)-heme a + 2 AH2 [RHEA:63388]
  Cofactors: heme b
  Location: Cell membrane; Multi-pass membrane protein
  Evidence for the pathway: by sequence model
